microRNA: mmu-miR-369-3p
Species: Mus musculus
Database: miRTarBase
Content: experimentally tested microRNA to target interactions; genes are those of the organism named

Weak evidence from HITS-CLIP, PMID 21258322 (5):
Gmeb1 Sumf2 Zfp1 Zfp113 Zfp248

Weak evidence from HITS-CLIP, PMID 23142080 (7):
- Man1a2 (mannosidase, alpha, class 1A, member 2)
- Ints6 (integrator complex subunit 6)
- Rpp14 (ribonuclease P 14 subunit)
- Csmd1 (CUB and Sushi multiple domains 1)
- Pde4dip (phosphodiesterase 4D interacting protein (myomegalin))
- Foxn3 (forkhead box N3)
- Ceacam1 (CEA cell adhesion molecule 1)

Weak evidence from HITS-CLIP, PMID 25083871 (58):
Xpo7 Ptprr Fzd5 St3gal2 Sec23ip Wnt3 Gpc6 Tead3 Pkib Sfxn4 Pten Plaur Tmem161b Jmjd4 Map2 Atp2b2 Trim2 Prrx1 Nkx2-2 Lcn5 Ttll7 Hoxa11 Ikzf5 Nck2 T2
Actr10 Elovl5 Zfp322a Hexim1 Rassf5 Ap3m1 Hao1 Cradd Lrrc71 Lrrtm2 Mgat3 Tet2 Spam1 Dimt1 Wnt11 Gfra2 Zfp84 Slc35d2 Ccdc169 A130010J15Rik Sec61b Ppp6r1 Ca5b Tcf21 Syp
Pou4f2 Plxnc1 Mex3a Tbx4 Osbp Nadsyn1 Npr3 Zer1
